Pathway figure: Gene Expression Signatures in AML-12 Hepatocyte Cells upon Dengue virus Infection and Acetaminophen Treatment
Paper: Gene Expression Signatures in AML-12 Hepatocyte Cells upon Dengue virus Infection and Acetaminophen Treatment. Jorge G. G. Ferreira, et al. Viruses. 2020 Nov;12(11):1284. PMC7697769
Text mining of the figure suggests these Homo sapiens genes: TARBP2, IRF6, TLR3, IL1A, IL1B, IFNG, TNFRSF1A, IFNB1, TLR2, TLR4, MAPK3, MAPK1, TIRAP, TYK2, RPS6KA4, TRAF6, TICAM1, TAB2, MAP3K7CL, NR2C2, AK1, MAK, IKBKB, TRAF2, TRAF3, CAT, CHUK, IKBKG, NFKBIB, TREH, NFKB1, NFKB2, REL, RELA, RELB, IRF3, JUN, MYC, IRF1, IFNA1, IL6, IL10, CXCL8, TNFSF13B, CLU, AKR1C4, C2, IFNA2, IFNA4, IFNA5, IFNA7, IFNA8, IFNA17, IFNA6, IFNA10, IFNA13, IFNA14, IFNA16, IFNA21, IFNW1, IFNK

Caption: Schematically illustrated MetaCore pathway associated with dengue and liver failure. Differentially expressed genes (DEGs) from cells after DENV-infection and/or APAP-treatment were mapped to the MetaCore pathways: (a) “Immune response—Role of Protein Kinase regulated by double-stranded RNA (PKR) in stress-induced antiviral cell response” that is the main canonical pathway associated with dengue; (b) “Immune response—Interleukin-18 (IL-18) signaling” that is the main canonical pathway associated with liver failure. The thermometers in the figure indicate the DEGs in cells after DENV-infection and APAP-treatment (1), DENV-infection (2), and APAP-treatment (3). The red columns indicate upregulation and the blue columns indicate downregulation. Further details can be accessed at https://portal.genego.com/help/MC_legend.pdf.
